Ortholog: collagen type XXI alpha
KEGG ortholog K16629
Symbol: COL21A

[Pathways]
Protein digestion and absorption (map04974)

[Genes in model organisms]
Homo sapiens (human): COL21A1
Danio rerio (zebrafish): col21a1, si:dkey-225n22.4

[Cross-references]
GO: 0030020

[References]
Fitzgerald J and Bateman JF. A new FACIT of the collagen family: COL21A1. FEBS Lett 505:275-80 (2001) PMID:11566190
Gordon MK and Hahn RA. Collagens. Cell Tissue Res 339:247-57 (2010) PMID:19693541
